MIR521-2 (Homo sapiens): relations recorded in Comparative Toxicogenomics Database

MIR521-2 is affected by benzo[a]pyrene [PMID 27901495]; chromium(6+) [PMID 35101437].